Kinetic measurements of one enzymatic reaction
Homo sapiens: alkylcobalamin dealkylase (EC 2.5.1.151), MMACHC (Q9Y4U1). Source: A human vitamin B12 trafficking protein uses glutathione transferase activity for processing alkylcobalamins (PMID 19801555).
  - forward direction

Reaction: Reduced glutathione + Methylcobalamin <-> Aquacob(III)alamin + S-Methyl GSH (SABIO-RK)